EC 1.1.1.90, aryl-alcohol dehydrogenase (SABIO-RK enzyme)
Other names: aryl-alcohol:NAD+ oxidoreductase; p-hydroxybenzyl alcohol dehydrogenase; benzyl alcohol dehydrogenase; coniferyl alcohol dehydrogenase
Class: Oxidoreductases > Acting on the CH-OH group of donors > With NAD(+) or NADP(+) as acceptor

Reactions measured:
- NAD+ + Aromatic alcohol <-> NADH + H+ + Aromatic aldehyde
- NAD+ + Benzyl alcohol <-> NADH + H+ + Benzaldehyde
- NAD+ + Phenylethyl alcohol <-> NADH + H+ + Phenylacetaldehyde
- NAD+ + 4-Hydroxyphenylethanol <-> NADH + H+ + 4-Hydroxyphenylacetaldehyde
- NAD+ + p-Cumic alcohol <-> NADH + H+ + p-Cumic aldehyde
- NAD+ + alpha-Hydroxy-p-xylene <-> NADH + H+ + p-Tolualdehyde
- NAD+ + 3-Methylbenzyl alcohol <-> NADH + H+ + 3-Methylbenzaldehyde
- NAD+ + 2-Methylbenzyl alcohol <-> NADH + H+ + 2-Methylbenzaldehyde
- NAD+ + Cyclohexanol <-> NADH + H+ + Cyclohexanone